A drug

## Properties
  Formula: C6478H9973N1717O2034S45
  Exact mass: 145802.7167
  Mol weight: 145892.79
  Type: Peptide Bispecific antibody
  Sequence: (Heavy chain) QVQLVQSGSE LKKPGASVKV SCKASGYTFT TYSMNWVRQA PGQGLEWMGW INTYTGDPTY AQGFTGRFVF SLDTSVSTAY LQISSLKAED TAVYYCARET YFYDRGGYPF DPWGQGTLVT VSSASTKGPS VFPLAPSSKS TSGGTAALGC LVKDYFPEPV TVSWNSGALT SGVHTFPAVL QSSGLYSLSS VVTVPSSSLG TQTYICNVNH KPSNTKVDKR VEPKSCDKTH TCPPCPAPEL LGGPSVFLFP PKPKDTLMIS RTPEVTCVVV DVSHEDPEVK FNWYVDGVEV HNAKTKPREE QYNSTYRVVS VLTVLHQDWL NGKEYKCKVS NKALPAPIEK TISKAKGQPR EPQVYTDPPS REEMTKNQVS LTCEVKGFYP SDIAVEWESN GQPENNYKTT PPVLDSDGSF FLYSKLTVDK SRWQQGNVFS CSVMHEALHN HYTQKSLSLS PG (heavy chain) QVQLVQSGAE VKKPGASVKV SCKASGYTFT SYGISWVRQA PGQGLEWMGW ISAYNANTNY AQKLQGRVTM TTDTSTSTAY MELRSLRSDD TAVYYCAKDR HWHWWLDAFD YWGQGTLVTV SSASTKGPSV FPLAPSSKST SGGTAALGCL VKDYFPEPVT VSWNSGALTS GVHTFPAVLQ SSGLYSLSSV VTVPSSSLGT QTYICNVNHK PSNTKVDKRV EPKSCDKTHT CPPCPAPELL GGPSVFLFPP KPKDTLMISR TPEVTCVVVD VSHEDPEVKF NWYVDGVEVH NAKTKPREEQ YNSTYRVVSV LTVLHQDWLN GKEYKCKVSN KALPAPIEKT ISKAKGQPRE PQVYTKPPSR EEMTKNQVSL KCLVKGFYPS DIAVEWESNG QPENNYKTTP PVLDSDGSFF LYSKLTVDKS RWQQGNVFSC SVMHEALHNH YTQKSLSLSP G (Light chain) DIQMTQSPSS LSASVGDRVT ITCRASQSIS SYLNWYQQKP GKAPKLLIYA ASSLQSGVPS RFSGSGSGTD FTLTISSLQP EDFATYYCQQ SYSTPPTFGQ GTKVEIKRTV AAPSVFIFPP SDEQLKSGTA SVVCLLNNFY PREAKVQWKV DNALQSGNSQ ESVTEQDSKD STYSLSSTLT LSKADYEKHK VYACEVTHQG LSSPVTKSFN RGEC (Disulfide bride: H22-H96, H150-H206, H226-L214, H232-h231, H235-h234, H267-H327, H373-H431, h22-h96, h149-h205, h225-L'214, h266-h326, h372-h430, L23-L88, L134-L194, L'23-L'88, L'134-L'194)

## Efficacy
  Antineoplastic

## Targets
  MET
  EGFR

## Pathways of the targets
  MAPK signaling pathway (hsa04010)
  Ras signaling pathway (hsa04014)
  Rap1 signaling pathway (hsa04015)
  PI3K-Akt signaling pathway (hsa04151)
  Pathways in cancer (hsa05200)

The drug described above: Pamvatamig (USAN/INN)
KEGG drug D13156

## Classification
  Target-based classification of drugs > Protein kinases > Receptor tyrosine kinases (RTK) > EGFR family > EGFR
  Target-based classification of drugs > Protein kinases > Receptor tyrosine kinases (RTK) > MET family > MET

## Cross-references
  CAS: 2750004-05-6
  PubChem: 518520876
